Ethanol (part 5 of 12)
Rattus norvegicus, Comparative Toxicogenomics Database, MeSH D000431

- [Fish Oils co-treated with Ethanol] results in increased expression of MFSD12 mRNA (PMID 17347304)
- [Fish Oils co-treated with Ethanol] results in increased expression of MIP mRNA (PMID 17347304)
- MIR122 inhibits the reaction [Ethanol results in increased expression of PPARG protein] (PMID 37024064)
- salvianolic acid B inhibits the reaction [Ethanol results in increased expression of MLXIPL mRNA] (PMID 27989594)
- salvianolic acid B inhibits the reaction [Ethanol results in increased expression of MLXIPL protein] (PMID 27989594)
- SIRT1 protein affects the reaction [Ethanol results in increased expression of MLXIPL protein] (PMID 27989594)
- SIRT1 protein affects the reaction [salvianolic acid B inhibits the reaction [Ethanol results in increased expression of MLXIPL protein]] (PMID 27989594)
- 8-(4-methoxyphenyl)-4-oxo-4,6,7,8-tetrahydroimidazo(2,1-c)(1,2,4)triazine-3-carbohydrazide inhibits the reaction [Ethanol results in increased expression of MMP2 protein] (PMID 22063920)
- BDMC-A inhibits the reaction [Ethanol results in increased activity of MMP2 protein] (PMID 20465419)
- BDMC-A inhibits the reaction [[Sunflower Oil analog co-treated with Ethanol] results in decreased activity of MMP2 protein] (PMID 20465419)
- Betulinic Acid inhibits the reaction [Ethanol results in increased expression of MMP2 protein] (PMID 21172400)
- betulin inhibits the reaction [Ethanol results in increased expression of MMP2 protein] (PMID 21172400)
- [Carbon Tetrachloride co-treated with Ethanol] results in decreased expression of MMP2 mRNA (PMID 30543783)
- [Carbon Tetrachloride co-treated with Ethanol] results in decreased expression of MMP2 protein (PMID 30543783)
- chebulagic acid inhibits the reaction [Ethanol results in decreased expression of MMP2 protein] (PMID 28963034)
- Genistein inhibits the reaction [Ethanol results in decreased expression of MMP2 mRNA] (PMID 23274713)
- methyl ferulate inhibits the reaction [[Carbon Tetrachloride co-treated with Ethanol] results in decreased expression of MMP2 mRNA] (PMID 30543783)
- methyl ferulate inhibits the reaction [[Carbon Tetrachloride co-treated with Ethanol] results in decreased expression of MMP2 protein] (PMID 30543783)
- [Sunflower Oil analog co-treated with Ethanol] results in decreased activity of MMP2 protein (PMID 20465419)
- [Ethanol co-treated with Dietary Fats] results in increased expression of MMP3 mRNA (PMID 21051528)
- Acetylcysteine inhibits the reaction [Ethanol results in increased secretion of and results in increased activity of MMP9 protein] (PMID 17603938)
- BDMC-A inhibits the reaction [Ethanol results in increased activity of MMP9 protein] (PMID 20465419)
- BDMC-A inhibits the reaction [[Sunflower Oil analog co-treated with Ethanol] results in decreased activity of MMP9 protein] (PMID 20465419)
- Curcumin inhibits the reaction [Ethanol results in increased expression of MMP9 mRNA] (PMID 17887948)
- Dimethyl Sulfoxide inhibits the reaction [Ethanol results in increased activity of MMP9 protein] (PMID 17603938)
- Ethanol affects the reaction [ochratoxin A results in increased expression of MMP9 protein] (PMID 16622519)
- [Ethanol co-treated with Dietary Fats co-treated with Acetylcysteine] results in increased expression of MMP9 mRNA (PMID 21051528)
- [Ethanol co-treated with Dietary Fats] results in increased expression of MMP9 mRNA (PMID 21051528)
- Ethanol results in increased expression of and results in increased activity of MMP9 protein (PMID 22257724)
- Ethanol results in increased secretion of and results in increased activity of MMP9 protein (PMID 17603938)
- Famotidine inhibits the reaction [Ethanol results in increased expression of and results in increased activity of MMP9 protein] (PMID 22257724)
- Famotidine inhibits the reaction [Ethanol results in increased expression of MMP9 mRNA] (PMID 17603938)
- Famotidine inhibits the reaction [Ethanol results in increased secretion of and results in increased activity of MMP9 protein] (PMID 17603938)
- Famotidine inhibits the reaction [Ethanol results in increased secretion of MMP9 protein] (PMID 22257724)
- Lipopolysaccharides promotes the reaction [Ethanol results in increased expression of MMP9 mRNA] (PMID 17887948)
- lipostabil inhibits the reaction [Ethanol results in increased expression of MMP9 mRNA] (PMID 17887948)
- [Quercetin co-treated with Polylactic Acid-Polyglycolic Acid Copolymer] inhibits the reaction [Ethanol results in increased expression of and results in increased activity of MMP9 protein] (PMID 22257724)
- [Quercetin co-treated with Polylactic Acid-Polyglycolic Acid Copolymer] inhibits the reaction [Ethanol results in increased secretion of MMP9 protein] (PMID 22257724)
- Quercetin inhibits the reaction [Ethanol results in increased expression of and results in increased activity of MMP9 protein] (PMID 22257724)
- Quercetin inhibits the reaction [Ethanol results in increased secretion of MMP9 protein] (PMID 22257724)
- Ranitidine inhibits the reaction [Ethanol results in increased secretion of and results in increased activity of MMP9 protein] (PMID 17603938)
- [Sunflower Oil analog co-treated with Ethanol] results in decreased activity of MMP9 protein (PMID 20465419)
- [Fish Oils co-treated with Ethanol] results in increased expression of MPDZ mRNA (PMID 17347304)
- Acetylcysteine inhibits the reaction [Ethanol results in increased activity of MPO protein] (PMID 17603938)
- Artesunate inhibits the reaction [Ethanol results in increased activity of MPO protein] (PMID 27474069)
- caffeic acid inhibits the reaction [Ethanol results in increased activity of MPO protein] (PMID 33301711)
- Capsaicin promotes the reaction [Ethanol results in increased activity of MPO protein] (PMID 15046732)
- Colchicine inhibits the reaction [Ethanol results in increased activity of MPO protein] (PMID 22446813)
- crocin inhibits the reaction [Ethanol results in increased activity of MPO protein] (PMID 25637687)
- Drugs, Chinese Herbal inhibits the reaction [Ethanol results in increased activity of MPO protein] (PMID 22446813)
- Ethanol promotes the reaction [[manganese chloride results in increased abundance of Manganese] which results in increased activity of MPO protein] (PMID 30844427, 33314588)
- Famotidine inhibits the reaction [Ethanol results in increased activity of MPO protein] (PMID 17603938, 22257724, 27474069)
- Genistein inhibits the reaction [Ethanol results in increased expression of MPO protein] (PMID 23274713)
- geraniol inhibits the reaction [Ethanol results in increased expression of MPO protein] (PMID 24337826)
- homoorientin inhibits the reaction [Ethanol results in increased activity of MPO protein] (PMID 22446813)
- [manganese chloride results in increased abundance of Manganese] promotes the reaction [Ethanol results in increased activity of MPO protein] (PMID 30844427)
- NG-Nitroarginine Methyl Ester inhibits the reaction [caffeic acid inhibits the reaction [Ethanol results in increased activity of MPO protein]] (PMID 33301711)
- nymphayol inhibits the reaction [Ethanol results in increased expression of MPO protein] (PMID 25289771)
- Omeprazole inhibits the reaction [Ethanol results in increased activity of MPO protein] (PMID 25637687)
- [Quercetin co-treated with Polylactic Acid-Polyglycolic Acid Copolymer] inhibits the reaction [Ethanol results in increased activity of MPO protein] (PMID 22257724)
- Quercetin inhibits the reaction [Ethanol results in increased activity of MPO protein] (PMID 22257724)
- SR140333B inhibits the reaction [Ethanol results in increased activity of MPO protein] (PMID 15046732)
- [Fish Oils co-treated with Ethanol] results in increased expression of MRLC2 mRNA (PMID 17347304)
- [Fish Oils co-treated with Ethanol] results in increased expression of MRPL45 mRNA (PMID 17347304)
- [Fish Oils co-treated with Ethanol] results in increased expression of MSMO1 mRNA (PMID 17347304)
- Ethanol inhibits the reaction [[Oleic Acid co-treated with Palmitic Acid] results in increased expression of MT1 mRNA] (PMID 26854922)
- [Oleic Acid co-treated with Palmitic Acid] inhibits the reaction [Ethanol results in increased expression of MT1 mRNA] (PMID 26854922)
- [Fish Oils co-treated with Ethanol] results in decreased expression of MT1A mRNA (PMID 17347304)
- [Fish Oils co-treated with Ethanol] results in increased expression of MTMR7 mRNA (PMID 17347304)
- [Ethanol co-treated with Melatonin] results in increased expression of MTNR1A protein (PMID 23591044)
- Ethanol promotes the reaction [Mirtazapine results in decreased phosphorylation of MTOR protein] (PMID 35066094)
- [Dietary Fats co-treated with Ethanol] results in decreased expression of MTTP mRNA (PMID 24275070)
- [Dronabinol co-treated with Ethanol] results in increased expression of MUTYH mRNA (PMID 17618662)
- [Aflatoxin B1 co-treated with Ethanol] results in increased expression of MYC mRNA (PMID 35608386)
- [Cyanamide co-treated with Ethanol] results in increased expression of MYC mRNA (PMID 12876071)
- Sildenafil Citrate inhibits the reaction [[Aflatoxin B1 co-treated with Ethanol] results in increased expression of MYC mRNA] (PMID 35608386)
- Tadalafil inhibits the reaction [[Aflatoxin B1 co-treated with Ethanol] results in increased expression of MYC mRNA] (PMID 35608386)
- Plant Extracts inhibits the reaction [Ethanol results in increased expression of MYD88 protein] (PMID 22525864)
- platycodin D inhibits the reaction [Ethanol results in increased expression of MYD88 mRNA] (PMID 28852734)
- Scopoletin inhibits the reaction [Ethanol results in increased expression of MYD88 mRNA] (PMID 26115886)
- Silymarin inhibits the reaction [Ethanol results in increased expression of MYD88 mRNA] (PMID 26115886)
- [Dronabinol co-treated with Ethanol] results in increased expression of MYH3 mRNA (PMID 17618662)
- [Fish Oils co-treated with Ethanol] results in increased expression of MYO5B mRNA (PMID 17347304)
- [Fluoxetine affects the susceptibility to Ethanol] which affects the expression of NAPEPLD mRNA (PMID 31339221)
- ginkgolide B inhibits the reaction [Ethanol results in increased expression of NCF1 protein] (PMID 21704112)
- Go 6976 inhibits the reaction [Ethanol affects the localization of NCF1 protein] (PMID 22497828)
- Losartan inhibits the reaction [Ethanol affects the localization of NCF1 protein] (PMID 22497828, 22982071)
- PRKCB protein affects the reaction [Ethanol results in increased expression of NCF1 protein] (PMID 22497828)
- [Fish Oils co-treated with Ethanol] results in increased expression of NCL mRNA (PMID 17347304)
- [Fish Oils co-treated with Ethanol] results in increased expression of NDUFAB1 mRNA (PMID 17347304)
- [Fish Oils co-treated with Ethanol] results in increased expression of NEURL2 mRNA (PMID 17347304)
- Arbutin inhibits the reaction [Ethanol results in decreased expression of NFE2L2 mRNA] (PMID 34346143)
- [Dietary Fats co-treated with Ethanol] results in decreased expression of NFE2L2 mRNA (PMID 30372842)
- Ethanol inhibits the reaction [[[Oxygen deficiency co-treated with Blood Glucose deficiency] co-treated with [Oxygen co-treated with Blood Glucose]] affects the localization of NFE2L2 protein] (PMID 26747958)
- Ethanol results in decreased expression of and affects the localization of NFE2L2 protein (PMID 25111957)
- [Fish Oils co-treated with Ethanol] results in increased expression of NFE2L2 mRNA (PMID 17347304)
- Melatonin inhibits the reaction [[Dietary Fats co-treated with Ethanol] results in decreased expression of NFE2L2 mRNA] (PMID 30372842)
- Oleanolic Acid inhibits the reaction [Ethanol results in decreased expression of NFE2L2 protein] (PMID 25111957)
- Oleanolic Acid promotes the reaction [Ethanol affects the localization of NFE2L2 protein] (PMID 25111957)
- p-coumaric acid inhibits the reaction [Ethanol results in decreased expression of NFE2L2 protein] (PMID 32151596)
- Silymarin inhibits the reaction [Ethanol results in decreased expression of NFE2L2 mRNA] (PMID 34346143)
- [Aflatoxin B1 co-treated with Ethanol] results in increased expression of NFKB1 mRNA (PMID 32894639)
- carvacrol inhibits the reaction [Ethanol results in increased expression of NFKB1 protein] (PMID 37499997)
- Curcumin inhibits the reaction [Ethanol promotes the reaction [Lipopolysaccharides results in increased activity of [RELA protein binds to NFKB1 protein]]] (PMID 17887948)
- [Dietary Fats co-treated with Ethanol] results in increased expression of NFKB1 mRNA (PMID 30372842)
- Ethanol inhibits the reaction [Lipopolysaccharides results in increased activity of [NFKB1 protein binds to NFKB1 protein]] (PMID 17887948)
- Ethanol promotes the reaction [Lipopolysaccharides results in increased activity of [RELA protein binds to NFKB1 protein]] (PMID 17887948)
- Ethanol results in decreased activity of [NFKB1 protein binds to NFKB1 protein] (PMID 17887948)
- Ethanol results in increased activity of [RELA protein binds to NFKB1 protein] (PMID 17887948)
- lipostabil inhibits the reaction [Ethanol promotes the reaction [Lipopolysaccharides results in increased activity of [RELA protein binds to NFKB1 protein]]] (PMID 17887948)
- lipostabil inhibits the reaction [Ethanol results in increased activity of [RELA protein binds to NFKB1 protein]] (PMID 17887948)
- Melatonin inhibits the reaction [[Dietary Fats co-treated with Ethanol] results in increased expression of NFKB1 mRNA] (PMID 30372842)
- Melatonin inhibits the reaction [Ethanol results in increased expression of NFKB1 mRNA] (PMID 30372842)
- puerarin inhibits the reaction [Ethanol inhibits the reaction [Lipopolysaccharides results in increased activity of [NFKB1 protein binds to NFKB1 protein]]] (PMID 17887948)
- puerarin inhibits the reaction [Ethanol results in decreased activity of [NFKB1 protein binds to NFKB1 protein]] (PMID 17887948)
- puerarin inhibits the reaction [Ethanol results in increased activity of [RELA protein binds to NFKB1 protein]] (PMID 17887948)
- [Resveratrol co-treated with Niacinamide] inhibits the reaction [[Aflatoxin B1 co-treated with Ethanol] results in increased expression of NFKB1 mRNA] (PMID 32894639)
- Resveratrol inhibits the reaction [[Aflatoxin B1 co-treated with Ethanol] results in increased expression of NFKB1 mRNA] (PMID 32894639)
- 8-(4-methoxyphenyl)-4-oxo-4,6,7,8-tetrahydroimidazo(2,1-c)(1,2,4)triazine-3-carbohydrazide inhibits the reaction [Ethanol results in increased phosphorylation of NFKBIA protein] (PMID 22063920)
- beta-patchoulene analog inhibits the reaction [Ethanol results in decreased expression of and results in increased phosphorylation of NFKBIA protein] (PMID 29339218)
- Betulinic Acid inhibits the reaction [Ethanol results in increased phosphorylation of NFKBIA protein] (PMID 21172400)
- Ethanol results in decreased expression of and results in increased phosphorylation of NFKBIA protein (PMID 29339218)
- Ethanol results in increased phosphorylation of and results in decreased expression of NFKBIA protein (PMID 21172400)
- Lansoprazole inhibits the reaction [Ethanol results in decreased expression of and results in increased phosphorylation of NFKBIA protein] (PMID 29339218)
- Resveratrol inhibits the reaction [Ethanol results in increased expression of NGF protein] (PMID 23770283)
- 1,3-dipropyl-8-cyclopentylxanthine inhibits the reaction [[moxonidine binds to and results in increased activity of NISCH protein] which results in decreased susceptibility to Ethanol] (PMID 22613216)
- Caffeine inhibits the reaction [[moxonidine binds to and results in increased activity of NISCH protein] which results in decreased susceptibility to Ethanol] (PMID 22613216)
- [efaroxan results in decreased activity of NISCH protein] which results in decreased susceptibility to Ethanol (PMID 22613216)
- [moxonidine binds to and results in increased activity of NISCH protein] which results in decreased susceptibility to Ethanol (PMID 22613216)
- Quercetin inhibits the reaction [Ethanol results in decreased expression of NOS1 protein] (PMID 18506933)
- acetovanillone inhibits the reaction [Ethanol results in increased expression of NOS2 protein] (PMID 26522475)
- diallyl disulfide inhibits the reaction [Ethanol results in increased expression of NOS2 protein] (PMID 24972622)
- [Dietary Fats co-treated with Ethanol] results in increased expression of NOS2 mRNA (PMID 30372842)
- Ethanol inhibits the reaction [Lipopolysaccharides results in increased expression of NOS2 mRNA] (PMID 10231168)
- Ethanol inhibits the reaction [Lipopolysaccharides results in increased expression of NOS2 protein] (PMID 10231168)
- Ethanol promotes the reaction [[[Oxygen deficiency co-treated with Blood Glucose deficiency] co-treated with [Oxygen co-treated with Blood Glucose]] results in increased expression of NOS2 mRNA] (PMID 26747958)
- Ethanol promotes the reaction [[[Oxygen deficiency co-treated with Blood Glucose deficiency] co-treated with [Oxygen co-treated with Blood Glucose]] results in increased expression of NOS2 protein] (PMID 26747958)
- Ethanol results in decreased expression of and results in decreased activity of NOS2 protein (PMID 11173986)
- [Ethanol results in decreased expression of and results in decreased activity of NOS2 protein] which results in decreased chemical synthesis of Nitric Oxide (PMID 11173986)
- Hemin inhibits the reaction [[[[Oxygen deficiency co-treated with Blood Glucose deficiency] co-treated with [Oxygen co-treated with Blood Glucose]] co-treated with Ethanol] results in increased expression of NOS2 mRNA] (PMID 26747958)
- Hemin inhibits the reaction [[[[Oxygen deficiency co-treated with Blood Glucose deficiency] co-treated with [Oxygen co-treated with Blood Glucose]] co-treated with Ethanol] results in increased expression of NOS2 protein] (PMID 26747958)
- Melatonin inhibits the reaction [[Dietary Fats co-treated with Ethanol] results in increased expression of NOS2 mRNA] (PMID 30372842)
- Melatonin inhibits the reaction [Ethanol results in increased expression of NOS2 mRNA] (PMID 30372842)
- [[[[Oxygen deficiency co-treated with Blood Glucose deficiency] co-treated with [Oxygen co-treated with Blood Glucose]] co-treated with Ethanol] co-treated with zinc protoporphyrin] results in increased expression of NOS2 mRNA (PMID 26747958)
- [[[[Oxygen deficiency co-treated with Blood Glucose deficiency] co-treated with [Oxygen co-treated with Blood Glucose]] co-treated with Ethanol] co-treated with zinc protoporphyrin] results in increased expression of NOS2 protein (PMID 26747958)
- [[[Oxygen deficiency co-treated with Blood Glucose deficiency] co-treated with [Oxygen co-treated with Blood Glucose]] co-treated with Ethanol] results in increased expression of NOS2 mRNA (PMID 26747958)
- [[[Oxygen deficiency co-treated with Blood Glucose deficiency] co-treated with [Oxygen co-treated with Blood Glucose]] co-treated with Ethanol] results in increased expression of NOS2 protein (PMID 26747958)
- Plant Extracts inhibits the reaction [Ethanol results in increased expression of NOS2 mRNA] (PMID 22525864)
- Plant Extracts inhibits the reaction [Ethanol results in increased expression of NOS2 protein] (PMID 22525864)
- [Quercetin co-treated with Polylactic Acid-Polyglycolic Acid Copolymer] inhibits the reaction [Ethanol results in increased expression of NOS2 protein] (PMID 22257724)
- tricarbonyldichlororuthenium (II) dimer inhibits the reaction [Ethanol results in increased expression of NOS2 mRNA] (PMID 26460608)
- zinc protoporphyrin inhibits the reaction [tricarbonyldichlororuthenium (II) dimer inhibits the reaction [Ethanol results in increased expression of NOS2 mRNA]] (PMID 26460608)
- acetovanillone inhibits the reaction [Ethanol results in increased expression of NOX1 protein] (PMID 26522475)
- carvacrol inhibits the reaction [Ethanol results in increased expression of NOX1 protein] (PMID 37499997)
- acetovanillone inhibits the reaction [Ethanol results in increased expression of NOX4 protein] (PMID 26522475)
- carvacrol inhibits the reaction [Ethanol results in increased expression of NOX4 protein] (PMID 37499997)
- Ethanol affects the reaction [Dietary Fats affects the expression of NPHS1 protein] (PMID 31811911)
- [Ethanol co-treated with Cyanamide] results in increased expression of NPPA mRNA (PMID 10905996)
- 3-methyladenine inhibits the reaction [Ethanol promotes the reaction [Mirtazapine results in increased expression of NPPB mRNA]] (PMID 35066094)
- Ethanol promotes the reaction [Mirtazapine results in increased expression of NPPB mRNA] (PMID 35066094)
- Arbutin inhibits the reaction [Ethanol results in increased expression of NQO1 mRNA] (PMID 34346143)
- Silymarin inhibits the reaction [Ethanol results in increased expression of NQO1 mRNA] (PMID 34346143)
- zingerone inhibits the reaction [Ethanol results in decreased activity of NQO1 protein] (PMID 28442378)
- 1,3,7,9-tetramethyluric acid inhibits the reaction [[Dietary Fats co-treated with Ethanol co-treated with Carbon Tetrachloride] results in decreased expression of NR1H4 protein] (PMID 35872049)
- [Dietary Fats co-treated with Ethanol co-treated with Carbon Tetrachloride] results in decreased expression of NR1H4 protein (PMID 35872049)
- Ethanol affects the reaction [Dietary Fats affects the expression of NR3C1 mRNA] (PMID 31811911)
- Ethanol affects the reaction [Dietary Fats affects the expression of NR3C1 protein] (PMID 31811911)
- Thyroxine inhibits the reaction [Ethanol results in decreased expression of NR3C1 mRNA] (PMID 15940294)
- [Dronabinol co-treated with Ethanol] results in increased expression of NTM mRNA (PMID 17618662)
- NTS protein results in increased susceptibility to Ethanol (PMID 11602683)
- [Dronabinol co-treated with Ethanol] results in increased expression of NXPH3 mRNA (PMID 17618662)
- [Fish Oils co-treated with Ethanol] results in increased expression of OMA1 mRNA (PMID 17347304)
- [Dronabinol co-treated with Ethanol] results in increased expression of OPCML mRNA (PMID 17618662)
- 2,6-difluoro-N-(1-(4-hydroxy-2-(trifluoromethyl)benzyl)-1H-pyrazol-3-yl)benzamide inhibits the reaction [Ethanol results in increased expression of ORAI1 protein] (PMID 26033013)
- 2-aminoethyl diphenylborinate inhibits the reaction [Ethanol results in increased expression of ORAI1 protein] (PMID 26033013)
- corosolic acid inhibits the reaction [Ethanol results in increased expression of ORAI1 protein] (PMID 26033013)
- Lanthanoid Series Elements inhibits the reaction [Ethanol results in increased expression of ORAI1 protein] (PMID 26033013)
- [Fish Oils co-treated with Ethanol] results in increased expression of P2RY2 mRNA (PMID 17347304)
- [2,4-dichlorophenoxyacetic acid isooctyl ester results in increased abundance of 2,4-Dichlorophenoxyacetic Acid] promotes the reaction [Ethanol results in increased expression of PARP1 mRNA] (PMID 36085217)
- dioscin inhibits the reaction [Ethanol results in increased expression of PARP1 protein] (PMID 24146112)
- Docosahexaenoic Acids inhibits the reaction [Ethanol results in increased expression of PARP1 protein] (PMID 25029343)
- Ethanol promotes the reaction [[2,4-dichlorophenoxyacetic acid isooctyl ester results in increased abundance of 2,4-Dichlorophenoxyacetic Acid] which results in increased expression of PARP1 mRNA] (PMID 36085217)
- Hesperidin inhibits the reaction [Ethanol results in increased activity of PARP1 protein] (PMID 30368987)
- [Dronabinol co-treated with Ethanol] results in decreased expression of PCBP1 mRNA (PMID 17618662)
- ursodoxicoltaurine inhibits the reaction [Ethanol results in decreased acetylation of PCK1 protein] (PMID 23544086)
- ursodoxicoltaurine inhibits the reaction [Ethanol results in increased expression of PCK1 mRNA] (PMID 23544086)
- ursodoxicoltaurine inhibits the reaction [Ethanol results in increased expression of PCK1 protein] (PMID 23544086)
- [Ethanol co-treated with Zinc Sulfate] results in increased expression of PCNA protein (PMID 16865776)
- Quercetin inhibits the reaction [Ethanol results in increased expression of PCNA protein] (PMID 18506933)
- Fomepizole inhibits the reaction [Ethanol results in increased expression of PDGFRB mRNA] (PMID 20116195)
- [Fish Oils co-treated with Ethanol] results in increased expression of PDP2 mRNA (PMID 17347304)
- [Fish Oils co-treated with Ethanol] results in increased expression of PDZD11 mRNA (PMID 17347304)
- [Fish Oils co-treated with Ethanol] results in increased expression of PEX11A mRNA (PMID 17347304)
- [Aflatoxin B1 co-treated with Ethanol] results in increased expression of PFKFB3 mRNA (PMID 35608386)
- Sildenafil Citrate inhibits the reaction [[Ethanol co-treated with Aflatoxin B1] results in increased expression of PFKFB3 mRNA] (PMID 35608386)
- Tadalafil inhibits the reaction [[Ethanol co-treated with Aflatoxin B1] results in increased expression of PFKFB3 mRNA] (PMID 35608386)
- [Ethanol co-treated with Melatonin] results in decreased expression of PGR protein alternative form (PMID 23591044)
- [Ethanol co-treated with Melatonin] results in increased expression of PGR protein alternative form (PMID 23591044)
- Ethanol inhibits the reaction [Melatonin results in decreased expression of PGR protein alternative form] (PMID 23591044)
- Melatonin inhibits the reaction [Ethanol results in decreased expression of PGR protein alternative form] (PMID 23591044)
- 3-methyladenine inhibits the reaction [Ethanol promotes the reaction [Mirtazapine results in increased expression of PIK3C3 protein]] (PMID 35066094)
- Ethanol promotes the reaction [Mirtazapine results in increased expression of PIK3C3 protein] (PMID 35066094)
- N-methyl-N-(6-methoxy-1-phenyl-1,2,3,4-tetrahydronaphthalen-2-ylmethyl)aminomethylcarboxylic acid inhibits the reaction [Ethanol results in increased expression of PIK3R1 mRNA] (PMID 20655511)
- N-methyl-N-(6-methoxy-1-phenyl-1,2,3,4-tetrahydronaphthalen-2-ylmethyl)aminomethylcarboxylic acid inhibits the reaction [Ethanol results in decreased expression of PIK3R3 mRNA] (PMID 20655511)
- Docosahexaenoic Acids inhibits the reaction [Ethanol results in increased expression of PLA2G2A protein] (PMID 25029343)
- N-(oxo-5,6-dihydrophenanthridin-2-yl)-N,N-dimethylacetamide hydrochloride inhibits the reaction [Ethanol results in increased expression of PLA2G2A protein] (PMID 29339456)
- olaparib inhibits the reaction [Ethanol results in increased expression of PLA2G2A protein] (PMID 29339456)
- Docosahexaenoic Acids inhibits the reaction [Ethanol results in increased expression of and results in increased phosphorylation of PLA2G4A protein] (PMID 25029343)
- Ethanol results in increased expression of and results in increased phosphorylation of PLA2G4A protein (PMID 25029343)
- N-(oxo-5,6-dihydrophenanthridin-2-yl)-N,N-dimethylacetamide hydrochloride inhibits the reaction [Ethanol results in increased expression of PLA2G4A protein] (PMID 29339456)
- olaparib inhibits the reaction [Ethanol results in increased expression of PLA2G4A protein] (PMID 29339456)
- docosapentaenoic acid inhibits the reaction [Ethanol results in decreased expression of PLA2G6 protein] (PMID 25029343)
- [Fish Oils co-treated with Ethanol] results in increased expression of PLAAT3 mRNA (PMID 17347304)
- N-methyl-N-(6-methoxy-1-phenyl-1,2,3,4-tetrahydronaphthalen-2-ylmethyl)aminomethylcarboxylic acid inhibits the reaction [Ethanol results in decreased expression of PLCL1 mRNA] (PMID 20655511)
- [Fish Oils co-treated with Ethanol] results in increased expression of PNCK mRNA (PMID 17347304)
- Scopoletin inhibits the reaction [Ethanol results in increased expression of PNPLA2 mRNA] (PMID 26115886)
- Silymarin inhibits the reaction [Ethanol results in increased expression of PNPLA2 mRNA] (PMID 26115886)
- [Fish Oils co-treated with Ethanol] results in increased expression of PNRC1 mRNA (PMID 17347304)
- astressin B inhibits the reaction [Ethanol results in decreased secretion of POMC protein alternative form] (PMID 12746300)
- [Cyanamide co-treated with Ethanol] results in increased expression of POMC mRNA (PMID 16375214)
- [Ethanol co-treated with Cyanamide] results in decreased expression of POMC mRNA (PMID 16375214)
- [Ethanol co-treated with Cyanamide] results in increased expression of POMC mRNA (PMID 11139417)
- Ethanol results in increased expression of and results in increased secretion of POMC protein (PMID 20021565)
- Phenoxybenzamine inhibits the reaction [Ethanol results in increased secretion of POMC protein] (PMID 22236039)
- POMC protein affects the reaction [Ethanol results in increased abundance of Steroids] (PMID 20021565)
- POMC protein affects the susceptibility to Ethanol (PMID 20021565)
- R 121919 inhibits the reaction [Ethanol results in decreased secretion of POMC protein alternative form] (PMID 12746300)
